Type: protein
Organism: Homo sapiens

Targets:
- [this protein] is a component of Embryonic stem cell-specific SWI/SNF (complex). PMID 19279220
- [this protein] is a component of GBAF (complex). PMID 30397315
- [this protein] is a component of Muscle cell-specific SWI/SNF ARID1A variant (complex). PMID 11073988
- [this protein] is a component of Muscle cell-specific SWI/SNF ARID1B variant (complex). PMID 11073988
- [this protein] is a component of Muscle cell-specific SWI/SNF SMARCA4 variant (complex). PMID 11073988
- [this protein] is a component of Neural progenitor-specific SWI/SNF (complex). PMID 25195934
- [this protein] is a component of SWI/SNF ACTL6A-ARID1A-SMARCA2 variant (complex). PMID 30397315
- [this protein] is a component of SWI/SNF ACTL6B varian (complex). PMID 30397315
- [this protein] is a component of SWI/SNF complex (complex). PMID 15627498

Regulator: SMARCD1
Identifier: Q96GM5
Protein name: SWI/SNF-related matrix-associated actin-dependent regulator of chromatin subfamily D member 1